CCDC146 (Homo sapiens): relations recorded in Comparative Toxicogenomics Database
This database curates links between chemicals and genes. Its gene-to-gene pairs are inferred by rule, often only because both genes are linked to the same chemical, so the cited papers may not show a direct effect.

CCDC146 has its expression controlled by INS [PMID 28628672]; NOG [PMID 27188386].
CCDC146 is affected by 17beta-estradiol [PMID 25321415]; 3-isobutyl-1-methyl-7H-xanthine [PMID 28628672]; 4,4'-sulfonyldiphenol [PMID 28628672]; Aflatoxin B2 alpha [PMID 30157460]; N-Nitrosopyrrolidine [PMID 32234424]; O-methyleugenol [PMID 32234424]; S-(1,2-dichlorovinyl)-L-cysteine [PMID 35811015]; aflatoxin B1 [PMID 21641981, 22100608, 27153756, 30157460, 32234424]; aristolochic acid A [PMID 33212167]; benzo[a]pyrene [PMID 27901495, 30157460, 32234424]; benzo[e]pyrene [PMID 30157460]; bis(2-ethylhexyl) phthalate [PMID 31163220]; bisphenol A [PMID 20170705, 21786754, 29275510, 30951980, 32145629]; cisplatin [PMID 27392435]; decabromodiphenyl ether [PMID 24834073]; dexamethasone [PMID 28628672]; dorsomorphin [PMID 27188386]; hydralazine [PMID 17183730]; indometacin [PMID 28628672]; iron dichloride [PMID 35984750]; lipopolysaccharide [PMID 35811015]; methapyrilene [PMID 30157460]; methylmercury chloride [PMID 28001369]; nickel atom [PMID 24768652, 25583101]; propanal [PMID 26079696].
CCDC146 is affected by valproic acid [PMID 17183730, 26272509, 27188386, 29154799].